Pathway figure: Antagonism of Betulinic Acid on LPS-Mediated Inhibition of ABCA1 and Cholesterol Efflux through Inhibiting Nuclear Factor-kappaB Signaling Pathway and miR-33 Expression
Paper: Antagonism of Betulinic Acid on LPS-Mediated Inhibition of ABCA1 and Cholesterol Efflux through Inhibiting Nuclear Factor-kappaB Signaling Pathway and miR-33 Expression. Guo-Jun Zhao, et al. PLoS One. 2013;8(9):e74782. PMC3783495, F7
Candidate Homo sapiens genes, from OCR of the figure and alias matching: TLR4, MYD88, ABCA1

Caption: The results of the present study revealed the following possible mechanisms: NF-κB activation stimulated by LPS directly promotes the expression of miR-33s and inflammatory cytokine production. miR-33s repress the expression of ABCA1 and subsequently decrease the efflux of cholesterol and phospholipids. Inhibition of the efflux of macrophage lipids and promotion of inflammatory cytokine release lead to increased atherosclerosis. BA treatment decreases the phospho-protein levels of IκBα and the subsequent NF-κB activation. Inhibition of NF-κB activation suppresses miR-33s expression and promotes ABCA1-dependent lipid efflux in macrophages. In addition, BA possesses an anti-inflammatory activity by reducing the levels of TNF-α, IL-6 and IL-1β. Together, BA plays an important role in the reduction of atherosclerotic lesions. →: Activation; ┤: inhibition.
